zgc:172323 (ZFIN:ZDB-GENE-080204-113)
GO-CAM causal activity model. Organism: Danio rerio.

Annotated activities:
- zgc:172323 has no recorded biological process [GO_REF:0000015]
Other statements:
- zgc:172323 (located in intermediate filament) [PMID 23132861]